MNXR195792: reaction in the MetaNetX namespace

Reaction: 2-Hexaprenyl-6-hydroxyphenol + NADP(+) + H2O = 2-Hexaprenylphenol + H(+) + O2 + NADPH
Mass and charge balanced.
EC numbers: 1.14.13.-

The same reaction in each source database:
- KEGG R04980: 2-Hexaprenylphenol + Oxygen + NADPH <=> 2-Hexaprenyl-6-hydroxyphenol + NADP+ + H2O
